Reaction: 5-hexacosenal (MNXM38129) + NADPH (MNXM738702) = hexacosan-1-ol (MNXM56321) + NADP(+) (MNXM5)
Not balanced or not checked.
Compounds:
- 5-hexacosenal (MNXM38129; metacycM:CPD-7912), C26H50O, charge 0, SMILES CCCCCCCCCCCCCCCCCCCC/C=C/CCCC=O
- NADPH (MNXM738702; chebi:57783), C21H26N7O17P3, charge -4, SMILES NC(=O)C1=CN([C@@H]2O[C@H](COP(=O)([O-])OP(=O)([O-])OC[C@H]3O[C@@H](N4C=NC5=C4N=CN=C5N)[C@H](OP(=O)([O-])[O-])[C@@H]3O)[C@@H](O)[C@H]2O)C=CC1
- hexacosan-1-ol (MNXM56321; chebi:28415), C26H54O, charge 0, SMILES CCCCCCCCCCCCCCCCCCCCCCCCCCO
- NADP(+) (MNXM5; chebi:58349), C21H25N7O17P3, charge -3, SMILES NC(=O)C1=CC=C[N+]([C@@H]2O[C@H](COP(=O)([O-])OP(=O)([O-])OC[C@H]3O[C@@H](N4C=NC5=C4N=CN=C5N)[C@H](OP(=O)([O-])[O-])[C@@H]3O)[C@@H](O)[C@H]2O)=C1

The same reaction in each source database:
- ModelSEED: NADP + 1-Hexacosanol = NADPH + 3 H+ + 5-hexacosenal

Names: alcohol dehydrogenase [NAD(P)+]; ALCOHOL-DEHYDROGENASE-NADP+-RXN.c.metaexp.CPD-7871_CPD-7912_NADP_NADPH; alcohol dehydrogenase [NAD(P)]; alcohol:NAD(P)+ oxidoreductase; aldehyde reductase (NADPH/NADH); retinal reductase; alcohol dehydrogenase [NAD(P)(+)]
EC numbers: 1.1.1.71 (alcohol dehydrogenase [NAD(P)(+)])
Source identifiers: ModelSEED rxn36121
MetaNetX MNXR181450
